Text mining of the figure suggests these Homo sapiens genes: PGM1, PGM2, FLT4, SDHA, POR, PC, RPIA, PGAM1

Caption: Differentially expressed genes (p-value ≤ 0.01 and log2 |fold change| ≥1) were shown in different metabolic pathways using heat maps with gene names or accession IDs. Metabolic pathways of S. elongatus PCC 7942 include carbon assimilation and nitrogen assimilation (GS/GOGAT pathway), transporter systems, and secondary metabolic pathways (methylerythritol phosphate pathway, MEP; chlorophyll a biosynthesis; carotenoid biosynthesis). Abbreviations: Pentose phosphate pathway, PPP; glyceraldehyde-3-phosphate, GAP; glucose-3-phosphate, G3P; pyruvate, Pyr; 1-deoxy-D-xylulose 5-phosphate, DXP; α-ketoglutarate, AKG (or 2-OG); Acetyl-CoA, AcCoA; geranylgeranyl diphosphate, GGPP; phytyl diphosphate, Pdh; L-glutamate, Glu; L-glutamine, Gln. The photosynthesis overall component contains photosystem I and photosystem II with APC and PC, cytochrome b6f complex and cytochrome c oxidase, and ATP synthase in thylakoid membrane.
Paper: Transcriptome landscape of Synechococcus elongatus PCC 7942 for nitrogen starvation responses using RNA-seq. Sun Young Choi, et al. Sci Rep. 2016;6:30584. PMC4973221, F3
Pathway figure: Transcriptome landscape of Synechococcus elongatus PCC 7942 for nitrogen starvation responses using RNA-seq
